# IDH2
Organism: Homo sapiens

Complexes listed under this subunit:
Isocitrate dehydrogenase [NADP], mitochondrial: IDH2 x2 [CORUM, PDB; PMID 28536275; PDB:5i96, PDB:6vfz, PDB:5svo, PDB:6adi, PDB:5svn, PDB:4ja8]